Caption: Genes involved in VLCFA and WAXES are up regulated in the epidermis. Schematic representation of the very long chain fatty acid and waxes biosynthetic pathway. Adapted from http://aralip.plantbiology.msu.edu/pathways/fatty_acid_elongation_wax_biosynthesis. The red dots highlight the differentially expressed genes
Paper: Combining laser-assisted microdissection (LAM) and RNA-seq allows to perform a comprehensive transcriptomic analysis of epidermal cells of Arabidopsis embryo. Kaori Sakai, et al. Plant Methods. 2018;14:10. PMC5797369, F5
Pathway figure: Genes involved in VLCFA and WAXES are up regulated in the epidermis
